Complex: CCT-Prefoldin complex
Species: Mammalia
Database: CORUM
Description: The biogenesis of the cytoskeletal proteins actin and tubulin involves interaction of nascent chains of each of the two proteins with the oligomeric protein prefoldin (PFD) and their subsequent transfer to the cytosolic chaperonin CCT (chaperonin containing TCP-1). Three-dimensional reconstruction of the CCT:PFD complex based on cryoelectron microscopy reveals that PFD binds to each of the two CCT rings.
Synonyms: CCT:PFD complex; (chaperonin containing TCP-1)-prefolding complex
Functions: protein stabilization; protein folding; protein binding
Purification: electron microscopy; cosedimentation in solution; ion exchange chromatography
Reference: PMID 12456645

Subunits (14):
- CCT2: T-complex protein 1 subunit beta
- CCT3: T-complex protein 1 subunit gamma
- CCT4: T-complex protein 1 subunit delta
- CCT5: Chaperonin containing TCP1, subunit 5
- CCT6A: T-complex protein 1 subunit zeta
- CCT7: T-complex protein 1 subunit eta
- CCT8: T-complex protein 1 subunit theta
- PFDN1: Prefoldin subunit 1
- PFDN2: Prefoldin subunit 2
- PFDN4: Prefoldin subunit 4
- PFDN5: Prefoldin subunit 5
- PFDN6: Prefoldin subunit 6
- TCP1: T-complex protein 1 subunit alpha
- VBP1: Prefoldin subunit 3
